hydroxymethylpyrimidine salvage (MetaCyc pathway; reactions matched in BKMS-react)

1. ATP + 4-amino-5-hydroxymethyl-2-methylpyrimidine = ADP + 4-amino-2-methyl-5-(phosphooxymethyl)pyrimidine
   enzyme: pyridoxal kinase (EC 2.7.1.35) [Homo sapiens PDXK; Mus musculus Pdxk; Saccharomyces cerevisiae S288C BUD16, BUD17; Escherichia coli K-12 pdxK, pdxY; Arabidopsis thaliana PK; Bacillus subtilis subsp. subtilis str. 168 pdxK]; hydroxymethylpyrimidine kinase (EC 2.7.1.49) [Saccharomyces cerevisiae S288C THI20, THI21; Escherichia coli K-12 thiD; Arabidopsis thaliana TH1; Bacillus subtilis subsp. subtilis str. 168 thiD]; phosphooxymethylpyrimidine kinase (EC 2.7.4.7) [Saccharomyces cerevisiae S288C THI20, THI21; Escherichia coli K-12 thiD; Bacillus subtilis subsp. subtilis str. 168 thiD]
   note: natural substrates
   ids: KEGG R03471; MetaCyc OHMETPYRKIN-RXN; SABIO-RK 3265; BRENDA BR47783
2. ATP + 4-amino-2-methyl-5-(phosphooxymethyl)pyrimidine = ADP + 4-amino-2-methyl-5-(diphosphooxymethyl)pyrimidine
   enzyme: hydroxymethylpyrimidine kinase (EC 2.7.1.49) [Saccharomyces cerevisiae S288C THI20, THI21; Escherichia coli K-12 thiD; Arabidopsis thaliana TH1; Bacillus subtilis subsp. subtilis str. 168 thiD]; phosphooxymethylpyrimidine kinase (EC 2.7.4.7) [Saccharomyces cerevisiae S288C THI20, THI21; Escherichia coli K-12 thiD; Bacillus subtilis subsp. subtilis str. 168 thiD]
   note: natural substrates
   ids: KEGG R04509; MetaCyc PYRIMSYN3-RXN; BRENDA BR48075
Gene names in square brackets are Swiss-Prot proteins with that EC number.